Organism: Haemophilus influenzae
Category: Drug Action

## Summary
Besifloxacin is a fluoroquinolone antibiotic agent used to treat bacterial conjunctivitis. Besifloxacin inhibits DNA gyrase (topoisomerase II) and topoisomerase IV. These proteins prevent supercoiling in bacterial DNA. The inhibition of DNA gyrase (topoisomerase II) and topoisomerase IV causes supercoiling of the bacterial DNA. This prevents DNA replication.

## Genes in the diagram
parC, parE

## Compounds and other labels in the diagram
Inhibition; Magnesium

## References
PMID 29126136, PMID 20030427, PMID 22729919

Pathway: Besifloxacin Action Pathway (PW128486)